A drug group

[Class]
  Antibacterial
  DG01710  beta-Lactam antibiotic
  DG01713  Penicillin skeleton group
  DG01480  Penicillin
  DG01780  Extended spectrum penicillin

This drug group is Sulbenicillin.
KEGG drug group DG00530

[Members]
  D08534  Sulbenicillin (INN)
  D01489  Sulbenicillin sodium (JP19)

[Comment]
  ATC code: J01CA16
